Relations of Homo sapiens EGFL7 in Comparative Toxicogenomics Database, through Pathway Commons
Pathway Commons computed the links between genes from records about chemicals. Many just mean that two genes share a chemical or a treatment in the cited papers.

EGFL7 has its expression controlled by NOG [PMID 27188386]; PARP1 [PMID 32006662].
EGFL7 is affected by 4-phenylbutyric acid [PMID 19116145]; 5-aza-2'-deoxycytidine [PMID 19116145, 32006662]; CH-223191 [PMID 28655636]; N,N,N',N'-tetrakis(2-pyridylmethyl)ethylenediamine [PMID 12756304]; N-methyl-4-phenylpyridinium [PMID 24810058]; Resveratrol [PMID 23557933]; acrylamide [PMID 32763439]; aflatoxin B1 [PMID 30157460]; aristolochic acid A [PMID 33212167]; benzo[a]pyrene [PMID 27901495, 30157460]; benzo[e]pyrene [PMID 30157460]; bisphenol A [PMID 25181051, 29275510, 31601247]; caffeine [PMID 35688186]; crocidolite asbestos [PMID 32006662]; dorsomorphin [PMID 27188386]; entinostat [PMID 27188386]; folic acid [PMID 21867686]; fulvestrant [PMID 31601247]; lead(0) [PMID 19921347]; mercury dibromide [PMID 26272509, 27188386]; methapyrilene [PMID 30157460]; methylmercury chloride [PMID 28001369]; nickel atom [PMID 25583101]; p-chloromercuribenzoic acid [PMID 26272509, 27188386]; phenylmercury acetate [PMID 26272509, 27188386].
EGFL7 is affected by thimerosal [PMID 24675092, 27188386]; tris(2-butoxyethyl) phosphate [PMID 29024780]; valproic acid [PMID 25979313, 29154799]; zinc sulfate [PMID 12756304].